MNXR158757: Acyl Coenzyme A:Cholesterol O-Acyltransferase

Reaction: Cholesterol-Ester-11,14,17-Eico + CoA = (11Z,14Z,17Z)-eicosatrienoyl-CoA + cholesterol
Not balanced or not checked.

The same reaction in each source database:
- BiGG HMR_3669 (Acyl Coenzyme A:Cholesterol O-Acyltransferase): Coenzyme A + Cholesterol-Ester-11,14,17-Eico = Chsterol c + 11Z,14Z,17Z-Eicosatrienoyl Coenzyme A
